azalomycin F3a biosynthetic gene cluster from Streptomyces sp. 211726 (MIBiG BGC0001523)

Organism: Streptomyces sp. 211726 (NCBI taxon 686293)
Biosynthetic class: PKS
Locus: KY484834.1
Annotation: completeness unknown, quality questionable.

Compounds
azalomycin F3a: C55H93N3O17, 1067.6505 Da; SMILES CC(CCC\C=C\CCCNC(N)=N)C1OC(=O)\C(C)=C/C=C\C(C)C(O)CC(O)C(C)C(O)CCC(C)C(O)CC2(O)OC(CC(O)C2O)CC(CC(O)CC(O)CC(O)\C(C)=C/C=C\C1C)OC(=O)CC(O)=O; bioactivity: antibacterial, antifungal; database ids npatlas:NPA05717

Genes, in cluster order
azl1 (ARM20274.1; 1582 aa, - strand): membrane protein
azl2 (ARM20275.1; 391 aa, + strand): cytochrome P450. predicted role: biosynthetic, additional; domains p450
azl3 (ARM20276.1; 68 aa, + strand): ferredoxin. predicted role: other
azlB (ARM20277.1; 5191 aa, + strand): polyketide synthase. predicted role: biosynthetic; domain order PKS_KS(Modular-KS) - PKS_AT - PKS_DH - PKS_KR - ACP - PKS_KS(Modular-KS) - PKS_AT - PKS_KR - ACP - PKS_KS(Modular-KS) - PKS_AT - PKS_DH - PKS_KR - PKS_PP - PKS_Docking_Cterm
azlC (ARM20278.1; 3367 aa, + strand): polyketide synthase. predicted role: biosynthetic; domain order PKS_Docking_Nterm - PKS_KS(Modular-KS) - PKS_AT - PKS_DH - PKS_KR - ACP - PKS_KS(Modular-KS) - PKS_AT - PKS_KR - ACP - PKS_Docking_Cterm
azlD (ARM20279.1; 4780 aa, + strand): polyketide synthase. predicted role: biosynthetic; domain order PKS_KS(Modular-KS) - PKS_AT - PKS_KR - PKS_PP - PKS_KS(Modular-KS) - PKS_AT - PKS_KR - ACP - PKS_KS(Modular-KS) - PKS_AT - PKS_KR - ACP - PKS_Docking_Cterm
azlE (ARM20280.1; 8264 aa, + strand): polyketide synthase. predicted role: biosynthetic; domain order PKS_Docking_Nterm - PKS_KS(Modular-KS) - PKS_AT - PKS_KR - ACP - PKS_KS(Modular-KS) - PKS_AT - PKS_KR - PKS_PP - PKS_KS(Modular-KS) - PKS_AT - PKS_DH - PKS_PP - PKS_KS(Modular-KS) - PKS_AT - PKS_KR - PKS_PP - PKS_KS(Modular-KS) - PKS_AT - PKS_DH - PKS_ER - PKS_KR - ACP - PKS_Docking_Cterm
azlF (ARM20281.1; 3203 aa, + strand): polyketide synthase. predicted role: biosynthetic; domain order PKS_Docking_Nterm - PKS_KS(Modular-KS) - PKS_AT - PKS_KR - PKS_PP - PKS_KS(Modular-KS) - PKS_AT - PKS_KR - PKS_PP - PKS_Docking_Cterm
azlG (ARM20282.1; 3456 aa, + strand): polyketide synthase. predicted role: biosynthetic; domain order PKS_Docking_Nterm - PKS_KS(Modular-KS) - PKS_AT - PKS_KR - PKS_PP - PKS_KS(Modular-KS) - PKS_AT - PKS_DH - PKS_KR - ACP - PKS_Docking_Cterm
azlH (ARM20283.1; 2112 aa, + strand): polyketide synthase. predicted role: biosynthetic; domain order PKS_Docking_Nterm - PKS_KS(Modular-KS) - PKS_AT - PKS_DH - PKS_KR - PKS_PP - Thioesterase
azlA (ARM20284.1; 2299 aa, + strand): polyketide synthase. predicted role: biosynthetic; domain order PKS_PP - PKS_KS(Modular-KS) - PKS_AT - PKS_DH - PKS_ER - PKS_KR - PKS_PP - PKS_Docking_Cterm
azl4 (ARM20285.1; 478 aa, + strand): 4-guanidinobutanoate:CoA ligase. predicted role: biosynthetic, additional; domain order AMP-binding
azl5 (ARM20286.1; 344 aa, + strand): 4-guanidinobutyryl-CoA:ACP acyltransferase. predicted role: biosynthetic, additional; domain order PKS_AT
azl6 (ARM20287.1; 202 aa, + strand): TetR-family transcriptional regulator. predicted role: regulatory
azl7 (ARM20288.1; 294 aa, + strand): hydrolase. predicted role: biosynthetic, additional; domains PF00561, Abhydrolase_6
azl8 (ARM20289.1; 126 aa, + strand): Hxl-family transcriptional regulator. predicted role: regulatory
azl9 (ARM20290.1; 135 aa, - strand): endoribonuclease L-PSP
azl10 (ARM20291.1; 262 aa, + strand): cellulose-binding family II
azl11 (ARM20292.1; 426 aa, - strand): hypothetical protein
azl12 (ARM20293.1; 266 aa, - strand): GntR-family transcriptional regulator. predicted role: regulatory
azl13 (ARM20294.1; 267 aa, + strand): 4-guanidinobutyramide hydrolase. predicted role: biosynthetic, additional
azl14 (ARM20295.1; 478 aa, + strand): amino acid permease. predicted role: biosynthetic, additional
azl15 (ARM20296.1; 288 aa, - strand): AraC-family transcriptional regulator. predicted role: regulatory

References: PMID 28418225